1-piperideine-6-carboxylate (Homo sapiens): relations recorded in Recon X
The pairs below are inferred automatically from reactions and complexes. Any citations are for those, not for the pair itself.

1-piperideine-6-carboxylate is produced from L-allysine [PMID 3443096, 7759508, 9763470]; L-pipecolic acid [PMID 10772957].
1-piperideine-6-carboxylate is used to produce L-allysine [PMID 3443096, 7759508, 9763470].